iAF1260: Transport, Inner Membrane (part 2 of 2)
Organism: Escherichia coli str. K-12 substr. MG1655
307 reactions and 232 genes.

- H+ [periplasm] + L-Histidine [periplasm] <-> H+ [cytosol] + L-Histidine [cytosol]. L-histidine reversible transport via proton symport (periplasm), encoded by aroP.
- H+ [periplasm] + L-Idonate [periplasm] <-> H+ [cytosol] + L-Idonate [cytosol]. L-idonate transport via proton symport, reversible (periplasm) (EC 3.6.3), encoded by idnT.
- H+ [periplasm] + L-Homoserine [cytosol] -> H+ [cytosol] + L-Homoserine [periplasm]. L-homoserineserine efflux via proton symport, encoded by rhtB or rhtA.
- 3-(3-hydroxy-phenyl)propionate [periplasm] + H+ [periplasm] <-> 3-(3-hydroxy-phenyl)propionate [cytosol] + H+ [cytosol]. 3-(3-hydroxyphenyl)propionate transport via proton symport, reversible (periplasm), encoded by mhpT.
- ATP [cytosol] + H2O [cytosol] + L-Isoleucine [periplasm] -> ADP [cytosol] + H+ [cytosol] + L-Isoleucine [cytosol] + Phosphate [cytosol]. L-isoleucine transport via ABC system (periplasm), encoded by livM and livH and livF and livJ and livG.
- H+ [periplasm] + L-Isoleucine [periplasm] <-> H+ [cytosol] + L-Isoleucine [cytosol]. L-isoleucine reversible transport via proton symport (periplasm), encoded by brnQ.
- Myo-Inositol [periplasm] + Sodium [periplasm] -> Myo-Inositol [cytosol] + Sodium [cytosol]. Na+/myo-inositol symporter (periplasm), encoded by yidK.
- H+ [periplasm] + Inosine [periplasm] -> H+ [cytosol] + Inosine [cytosol]. Inosine transport in via proton symport (periplasm), encoded by nupG.
- H+ [periplasm] + Inosine [periplasm] <-> H+ [cytosol] + Inosine [cytosol]. Inosine transport in via proton symport (periplasm), encoded by xapB.
- Hypoxanthine [periplasm] <-> Hypoxanthine [cytosol]. Hypoxanthine transport (periplasm), no gene assigned.
- ATP [cytosol] + H2O [cytosol] + Isethionic acid [periplasm] -> ADP [cytosol] + H+ [cytosol] + Isethionic acid [cytosol] + Phosphate [cytosol]. Isethionate transport via ABC system (periplasm), encoded by (tauA and tauC and tauB) or (ssuC and ssuB and ssuA).
- ATP [cytosol] + H2O [cytosol] + KDO(2)-lipid IV(A) [cytosol] -> ADP [cytosol] + H+ [cytosol] + KDO(2)-lipid IV(A) [periplasm] + Phosphate [cytosol]. KDO(2)-lipid IV A transport via ABC system (periplasm), encoded by msbA.
- ATP [cytosol] + H2O [cytosol] + L-Leucine [periplasm] -> ADP [cytosol] + H+ [cytosol] + L-Leucine [cytosol] + Phosphate [cytosol]. L-leucine transport via ABC system (periplasm), encoded by (livF and livH and livM and livK and livG) or (livG and livJ and livF and livM and livH).
- H+ [periplasm] + L-Leucine [periplasm] <-> H+ [cytosol] + L-Leucine [cytosol]. L-leucine reversible transport via proton symport (periplasm), encoded by brnQ.
- H+ [periplasm] + L-Lyxose [periplasm] -> H+ [cytosol] + L-Lyxose [cytosol]. L-Lyxose transport via proton symport (periplasm), encoded by rhaT.
- H+ [periplasm] + L-Lactate [periplasm] <-> H+ [cytosol] + L-Lactate [cytosol]. L-lactate reversible transport via proton symport (periplasm), encoded by lldP or glcA.
- 2 H+ [periplasm] + D-Malate [periplasm] -> 2 H+ [cytosol] + D-Malate [cytosol]. D-Malate transport via proton symport (2 H) (periplasm), encoded by dctA.
- ATP [cytosol] + H2O [cytosol] + Maltohexaose [periplasm] -> ADP [cytosol] + H+ [cytosol] + Maltohexaose [cytosol] + Phosphate [cytosol]. Maltohexaose transport via ABC system (periplasm), encoded by malG and malE and malF and malK.
- ATP [cytosol] + H2O [cytosol] + Maltopentaose [periplasm] -> ADP [cytosol] + H+ [cytosol] + Maltopentaose [cytosol] + Phosphate [cytosol]. Maltopentaose transport via ABC system (periplasm), encoded by malF and malK and malG and malE.
- ATP [cytosol] + H2O [cytosol] + Maltotriose [periplasm] -> ADP [cytosol] + H+ [cytosol] + Maltotriose [cytosol] + Phosphate [cytosol]. Maltotriose transport via ABC system (periplasm) (EC 3.6.3), encoded by malE and malG and malK and malF.
- ATP [cytosol] + H2O [cytosol] + Maltotetraose [periplasm] -> ADP [cytosol] + H+ [cytosol] + Maltotetraose [cytosol] + Phosphate [cytosol]. Maltotetraose transport via ABC system (periplasm) (EC 3.6.3), encoded by malK and malF and malE and malG.
- ATP [cytosol] + H2O [cytosol] + Maltose [periplasm] -> ADP [cytosol] + H+ [cytosol] + Maltose [cytosol] + Phosphate [cytosol]. Maltose transport via ABC system (periplasm) (EC 3.6.3.19), encoded by malK and malF and malE and malG.
- Maltose [periplasm] + Phosphoenolpyruvate [cytosol] -> Maltose 6'-phosphate [cytosol] + Pyruvate [cytosol]. Maltose transport via PEP:Pyr PTS (periplasm), encoded by ptsI and ptsH and crr and malX.
- 2 H+ [periplasm] + L-Malate [periplasm] -> 2 H+ [cytosol] + L-Malate [cytosol]. Malate transport via proton symport (2 H) (periplasm), encoded by dctA.
- 3 H+ [periplasm] + L-Malate [periplasm] -> 3 H+ [cytosol] + L-Malate [cytosol]. Malate transport via proton symport (3 H) (periplasm), encoded by dcuA or dcuB.
- D-Mannose 6-phosphate [periplasm] + 2 Phosphate [cytosol] -> D-Mannose 6-phosphate [cytosol] + 2 Phosphate [periplasm]. Mannose-6-phosphate transport via phosphate antiport (periplasm), encoded by uhpT.
- 2(alpha-D-Mannosyl)-D-glycerate [periplasm] + Phosphoenolpyruvate [cytosol] -> 2(alpha-D-Mannosyl-6-phosphate)-D-glycerate [cytosol] + Pyruvate [cytosol]. 2-O-alpha-mannosyl-D-glycerate transport via PEP:Pyr PTS (periplasm), encoded by ptsI and ptsH and mngA.
- D-Mannose [periplasm] + Phosphoenolpyruvate [cytosol] -> D-Mannose 6-phosphate [cytosol] + Pyruvate [cytosol]. D-mannose transport via PEP:Pyr PTS (periplasm), encoded by manY and manZ and ptsH and ptsI and manX.
- ATP [cytosol] + H2O [cytosol] + D-Methionine [periplasm] -> ADP [cytosol] + H+ [cytosol] + D-Methionine [cytosol] + Phosphate [cytosol]. D-methionine transport via ABC system (periplasm), encoded by metQ and metN and metI.
- ATP [cytosol] + H2O [cytosol] + L-Methionine Sulfoxide [periplasm] -> ADP [cytosol] + H+ [cytosol] + L-Methionine Sulfoxide [cytosol] + Phosphate [cytosol]. L-methionine S-oxide transport via ABC system (periplasm), no gene assigned.
- H+ [periplasm] + S-Methyl-L-methionine [periplasm] -> H+ [cytosol] + S-Methyl-L-methionine [cytosol]. S-methylmethionine permease (periplasm), encoded by mmuP.
- ATP [cytosol] + H2O [cytosol] + L-methionine-R-sulfoxide [periplasm] -> ADP [cytosol] + H+ [cytosol] + L-methionine-R-sulfoxide [cytosol] + Phosphate [cytosol]. L-methionine R-oxide transport via ABC system (periplasm), no gene assigned.
- ATP [cytosol] + H2O [cytosol] + L-Methionine [periplasm] -> ADP [cytosol] + H+ [cytosol] + L-Methionine [cytosol] + Phosphate [cytosol]. L-methionine transport via ABC system (periplasm), encoded by metN and metQ and metI.
- NMN [periplasm] -> NMN [cytosol]. NMN permease (periplasm), encoded by pnuC.
- H2O [cytosol] + NMN [periplasm] -> H+ [cytosol] + Nicotinamide [cytosol] + Alpha-D-Ribose 5-phosphate [cytosol]. NMN transport via NMN glycohydrolase (periplasm) (EC 3.2.2.14), no gene assigned.
- D-Mannitol [periplasm] + Phosphoenolpyruvate [cytosol] -> D-Mannitol 1-phosphate [cytosol] + Pyruvate [cytosol]. Mannitol transport via PEP:Pyr PTS (periplasm), encoded by mtlA and ptsH and ptsI.
- H+ [periplasm] + Manganese [periplasm] -> H+ [cytosol] + Manganese [cytosol]. Manganese (Mn+2) transport in via proton symport (periplasm), encoded by mntH.
- 2 H+ [periplasm] + Orotate [periplasm] -> 2 H+ [cytosol] + Orotate [cytosol]. Orotate transport via proton symport (2 H) (periplasm), encoded by dctA.
- ATP [cytosol] + H2O [cytosol] + 1,2-didodecanoyl-sn-glycerol 3-phosphate [cytosol] -> ADP [cytosol] + H+ [cytosol] + 1,2-didodecanoyl-sn-glycerol 3-phosphate [periplasm] + Phosphate [cytosol]. Phosphatidate transport via ABC system (n-C12:0, periplasm), encoded by msbA.
- ATP [cytosol] + H2O [cytosol] + 1,2-ditetradecanoyl-sn-glycerol 3-phosphate [cytosol] -> ADP [cytosol] + H+ [cytosol] + 1,2-ditetradecanoyl-sn-glycerol 3-phosphate [periplasm] + Phosphate [cytosol]. Phosphatidate transport via ABC system (n-C14:0, periplasm), encoded by msbA.
- ATP [cytosol] + H2O [cytosol] + 1,2-ditetradec-7-enoyl-sn-glycerol 3-phosphate [cytosol] -> ADP [cytosol] + H+ [cytosol] + 1,2-ditetradec-7-enoyl-sn-glycerol 3-phosphate [periplasm] + Phosphate [cytosol]. Phosphatidate transport via ABC system (n-C14:1, periplasm), encoded by msbA.
- ATP [cytosol] + H2O [cytosol] + 1,2-dihexadecanoyl-sn-glycerol 3-phosphate [cytosol] -> ADP [cytosol] + H+ [cytosol] + 1,2-dihexadecanoyl-sn-glycerol 3-phosphate [periplasm] + Phosphate [cytosol]. Phosphatidate transport via ABC system (n-C16:0, periplasm), encoded by msbA.
- ATP [cytosol] + H2O [cytosol] + 1,2-dihexadec-9-enoyl-sn-glycerol 3-phosphate [cytosol] -> ADP [cytosol] + H+ [cytosol] + 1,2-dihexadec-9-enoyl-sn-glycerol 3-phosphate [periplasm] + Phosphate [cytosol]. Phosphatidate transport via ABC system (n-C16:1, periplasm), encoded by msbA.
- ATP [cytosol] + H2O [cytosol] + 1,2-dioctadecanoyl-sn-glycerol 3-phosphate [cytosol] -> ADP [cytosol] + H+ [cytosol] + 1,2-dioctadecanoyl-sn-glycerol 3-phosphate [periplasm] + Phosphate [cytosol]. Phosphatidate transport via ABC system (n-C18:0, periplasm), encoded by msbA.
- ATP [cytosol] + H2O [cytosol] + 1,2-dioctadec-11-enoyl-sn-glycerol 3-phosphate [cytosol] -> ADP [cytosol] + H+ [cytosol] + 1,2-dioctadec-11-enoyl-sn-glycerol 3-phosphate [periplasm] + Phosphate [cytosol]. Phosphatidate transport via ABC system (n-C18:1, periplasm), encoded by msbA.
- H+ [periplasm] + Phenylacetaldehyde [periplasm] <-> H+ [cytosol] + Phenylacetaldehyde [cytosol]. Phenylacetaldehyde reversible transport via proton symport (periplasm), no gene assigned.
- ATP [cytosol] + H2O [cytosol] + Phosphatidylethanolamine (didodecanoyl, n-C12:0) [cytosol] -> ADP [cytosol] + H+ [cytosol] + Phosphatidylethanolamine (didodecanoyl, n-C12:0) [periplasm] + Phosphate [cytosol]. Phosphatidylethanolamine transport via ABC system (n-C12:0, periplasm), encoded by msbA.
- ATP [cytosol] + H2O [cytosol] + Phosphatidylethanolamine (ditetradecanoyl, n-C14:0) [cytosol] -> ADP [cytosol] + H+ [cytosol] + Phosphatidylethanolamine (ditetradecanoyl, n-C14:0) [periplasm] + Phosphate [cytosol]. Phosphatidylethanolamine transport via ABC system (n-C14:0, periplasm), encoded by msbA.
- ATP [cytosol] + H2O [cytosol] + Phosphatidylethanolamine (ditetradec-7-enoyl, n-C14:1) [cytosol] -> ADP [cytosol] + H+ [cytosol] + Phosphatidylethanolamine (ditetradec-7-enoyl, n-C14:1) [periplasm] + Phosphate [cytosol]. Phosphatidylethanolamine transport via ABC system (n-C14:1, periplasm), encoded by msbA.
- ATP [cytosol] + H2O [cytosol] + Phosphatidylethanolamine (dihexadecanoyl, n-C16:0) [cytosol] -> ADP [cytosol] + H+ [cytosol] + Phosphatidylethanolamine (dihexadecanoyl, n-C16:0) [periplasm] + Phosphate [cytosol]. Phosphatidylethanolamine transport via ABC system (n-C16:0, periplasm), encoded by msbA.
- ATP [cytosol] + H2O [cytosol] + Phosphatidylethanolamine (dihexadec-9enoyl, n-C16:1) [cytosol] -> ADP [cytosol] + H+ [cytosol] + Phosphatidylethanolamine (dihexadec-9enoyl, n-C16:1) [periplasm] + Phosphate [cytosol]. Phosphatidylethanolamine transport via ABC system (n-C16:1, periplasm), encoded by msbA.
- ATP [cytosol] + H2O [cytosol] + Phosphatidylethanolamine (dioctadecanoyl, n-C18:0) [cytosol] -> ADP [cytosol] + H+ [cytosol] + Phosphatidylethanolamine (dioctadecanoyl, n-C18:0) [periplasm] + Phosphate [cytosol]. Phosphatidylethanolamine transport via ABC system (n-C18:0, periplasm), encoded by msbA.
- ATP [cytosol] + H2O [cytosol] + Phosphatidylethanolamine (dioctadec-11-enoyl, n-C18:1) [cytosol] -> ADP [cytosol] + H+ [cytosol] + Phosphatidylethanolamine (dioctadec-11-enoyl, n-C18:1) [periplasm] + Phosphate [cytosol]. Phosphatidylethanolamine transport via ABC system (n-C18:1, periplasm), encoded by msbA.
- ATP [cytosol] + H2O [cytosol] + Phosphatidylglycerophosphate (didodecanoyl, n-C12:0) [cytosol] -> ADP [cytosol] + H+ [cytosol] + Phosphatidylglycerophosphate (didodecanoyl, n-C12:0) [periplasm] + Phosphate [cytosol]. Phosphatidylglycerophosphate transport via ABC system (n-C12:0, periplasm), encoded by msbA.
- ATP [cytosol] + H2O [cytosol] + Phosphatidylglycerophosphate (ditetradecanoyl, n-C14:0) [cytosol] -> ADP [cytosol] + H+ [cytosol] + Phosphatidylglycerophosphate (ditetradecanoyl, n-C14:0) [periplasm] + Phosphate [cytosol]. Phosphatidylglycerophosphate transport via ABC system (n-C14:0, periplasm), encoded by msbA.
- ATP [cytosol] + H2O [cytosol] + Phosphatidylglycerophosphate (ditetradec-7-enoyl, n-C14:1) [cytosol] -> ADP [cytosol] + H+ [cytosol] + Phosphatidylglycerophosphate (ditetradec-7-enoyl, n-C14:1) [periplasm] + Phosphate [cytosol]. Phosphatidylglycerophosphate transport via ABC system (n-C14:1, periplasm), encoded by msbA.
- ATP [cytosol] + H2O [cytosol] + Phosphatidylglycerophosphate (dihexadecanoyl, n-C16:0) [cytosol] -> ADP [cytosol] + H+ [cytosol] + Phosphatidylglycerophosphate (dihexadecanoyl, n-C16:0) [periplasm] + Phosphate [cytosol]. Phosphatidylglycerophosphate transport via ABC system (n-C16:0, periplasm), encoded by msbA.
- ATP [cytosol] + H2O [cytosol] + Phosphatidylglycerophosphate (dihexadec-9-enoyl, n-C16:1) [cytosol] -> ADP [cytosol] + H+ [cytosol] + Phosphatidylglycerophosphate (dihexadec-9-enoyl, n-C16:1) [periplasm] + Phosphate [cytosol]. Phosphatidylglycerophosphate transport via ABC system (n-C16:1, periplasm), encoded by msbA.
- ATP [cytosol] + H2O [cytosol] + Phosphatidylglycerol (didodecanoyl, n-C12:0) [cytosol] -> ADP [cytosol] + H+ [cytosol] + Phosphatidylglycerol (didodecanoyl, n-C12:0) [periplasm] + Phosphate [cytosol]. Phosphatidylglycerol transport via ABC system (n-C12:0, periplasm), encoded by msbA.
- ATP [cytosol] + H2O [cytosol] + Phosphatidylglycerophosphate (dioctadecanoyl, n-C18:0) [cytosol] -> ADP [cytosol] + H+ [cytosol] + Phosphatidylglycerophosphate (dioctadecanoyl, n-C18:0) [periplasm] + Phosphate [cytosol]. Phosphatidylglycerophosphate transport via ABC system (n-C18:0, periplasm), encoded by msbA.
- ATP [cytosol] + H2O [cytosol] + Methanesulfonate [periplasm] -> ADP [cytosol] + H+ [cytosol] + Methanesulfonate [cytosol] + Phosphate [cytosol]. Methanesulfonate transport via ABC system (periplasm), encoded by ssuC and ssuB and ssuA.
- ATP [cytosol] + H2O [cytosol] + Phosphatidylglycerophosphate (dioctadec-11-enoyl, n-C18:1) [cytosol] -> ADP [cytosol] + H+ [cytosol] + Phosphatidylglycerophosphate (dioctadec-11-enoyl, n-C18:1) [periplasm] + Phosphate [cytosol]. Phosphatidylglycerophosphate transport via ABC system (n-C18:1, periplasm), encoded by msbA.
- ATP [cytosol] + H2O [cytosol] + Phosphatidylglycerol (ditetradecanoyl, n-C14:0) [cytosol] -> ADP [cytosol] + H+ [cytosol] + Phosphatidylglycerol (ditetradecanoyl, n-C14:0) [periplasm] + Phosphate [cytosol]. Phosphatidylglycerol transport via ABC system (n-C14:0, periplasm), encoded by msbA.
- ATP [cytosol] + H2O [cytosol] + Phosphatidylglycerol (ditetradec-7-enoyl, n-C14:1) [cytosol] -> ADP [cytosol] + H+ [cytosol] + Phosphatidylglycerol (ditetradec-7-enoyl, n-C14:1) [periplasm] + Phosphate [cytosol]. Phosphatidylglycerol transport via ABC system (n-C14:1, periplasm), encoded by msbA.
- ATP [cytosol] + H2O [cytosol] + Phosphatidylglycerol (dihexadecanoyl, n-C16:0) [cytosol] -> ADP [cytosol] + H+ [cytosol] + Phosphatidylglycerol (dihexadecanoyl, n-C16:0) [periplasm] + Phosphate [cytosol]. Phosphatidylglycerol transport via ABC system (n-C16:0, periplasm), encoded by msbA.
- ATP [cytosol] + H2O [cytosol] + Phosphatidylglycerol (dihexadec-9-enoyl, n-C16:1) [cytosol] -> ADP [cytosol] + H+ [cytosol] + Phosphatidylglycerol (dihexadec-9-enoyl, n-C16:1) [periplasm] + Phosphate [cytosol]. Phosphatidylglycerol transport via ABC system (n-C16:1, periplasm), encoded by msbA.
- ATP [cytosol] + H2O [cytosol] + Phosphatidylglycerol (dioctadecanoyl, n-C18:0) [cytosol] -> ADP [cytosol] + H+ [cytosol] + Phosphatidylglycerol (dioctadecanoyl, n-C18:0) [periplasm] + Phosphate [cytosol]. Phosphatidylglycerol transport via ABC system (n-C18:0, periplasm), encoded by msbA.
- ATP [cytosol] + H2O [cytosol] + Phosphatidylglycerol (dioctadec-11-enoyl, n-C18:1) [cytosol] -> ADP [cytosol] + H+ [cytosol] + Phosphatidylglycerol (dioctadec-11-enoyl, n-C18:1) [periplasm] + Phosphate [cytosol]. Phosphatidylglycerol transport via ABC system (n-C18:1, periplasm), encoded by msbA.
- ATP [cytosol] + H2O [cytosol] + Protoheme [cytosol] -> ADP [cytosol] + H+ [cytosol] + Protoheme [periplasm] + Phosphate [cytosol]. Protoheme transport via ABC system (periplasm) (EC 3.6.3.41), encoded by ccmB and ccmA and ccmC.
- H+ [periplasm] + L-Phenylalanine [periplasm] <-> H+ [cytosol] + L-Phenylalanine [cytosol]. L-phenylalanine reversible transport via proton symport (periplasm), encoded by pheP or aroP.
- Sodium [periplasm] + (R)-Pantothenate [periplasm] -> Sodium [cytosol] + (R)-Pantothenate [cytosol]. Pantothenate sodium symporter (periplasm), encoded by panF.
- Propanal [cytosol] <-> Propanal [periplasm]. Propanal transport via channel (periplasm), no gene assigned.
- Sodium [periplasm] + Propionate (n-C3:0) [periplasm] -> Sodium [cytosol] + Propionate (n-C3:0) [cytosol]. Na+/Propionate symporter (periplasm), encoded by putP.
- ATP [cytosol] + H2O [cytosol] + L-Proline [periplasm] -> ADP [cytosol] + H+ [cytosol] + Phosphate [cytosol] + L-Proline [cytosol]. L-proline transport via ABC system (periplasm), encoded by proW and proX and proV.
- H+ [periplasm] + L-Proline [periplasm] <-> H+ [cytosol] + L-Proline [cytosol]. L-proline reversible transport via proton symport (periplasm), encoded by proP.
- Sodium [periplasm] + L-Proline [periplasm] -> Sodium [cytosol] + L-Proline [cytosol]. Na+/Proline-L symporter (periplasm), encoded by putP.
- H+ [periplasm] + Phenylpropanoate [periplasm] <-> H+ [cytosol] + Phenylpropanoate [cytosol]. 3-phenylpropionate transport via proton symport, reversible (periplasm), encoded by hcaT.
- H+ [periplasm] + Psicoselysine [periplasm] -> H+ [cytosol] + Psicoselysine [cytosol]. Psicoselysine transport via proton symport (periplasm), encoded by frlA.
- Nicotinate [periplasm] -> Nicotinate [cytosol]. Nicotinic acid uptake (periplasm), no gene assigned.
- ATP [cytosol] + H2O [cytosol] + L-Prolinylglycine [periplasm] -> ADP [cytosol] + H+ [cytosol] + Phosphate [cytosol] + L-Prolinylglycine [cytosol]. L-Prolinylglycine (Pro-Gly) transport via ABC system (periplasm), encoded by dppD and dppC and dppA and dppB and dppF.
- ATP [cytosol] + H2O [cytosol] + D-Ribose [periplasm] -> ADP [cytosol] + H+ [cytosol] + Phosphate [cytosol] + D-Ribose [cytosol]. D-ribose transport via ABC system (periplasm) (EC 3.6.3.17), encoded by (ytfQ and ytfR and ytfT and yjfF) or (alsC and alsA and alsB) or (rbsB and rbsA and rbsD and rbsC).
- ATP [cytosol] + H2O [cytosol] + Putrescine [periplasm] -> ADP [cytosol] + H+ [cytosol] + Phosphate [cytosol] + Putrescine [cytosol]. Putrescine transport via ABC system (periplasm) (EC 3.6.3.31), encoded by (potA and potB and potD and potC) or (ydcT and ydcU and ydcV and ydcS) or (potH and potG and potI and potF).
- Ornithine [cytosol] + Putrescine [periplasm] <-> Ornithine [periplasm] + Putrescine [cytosol]. Putrescine/ornithine antiporter (periplasm), encoded by potE.
- L-Arginine [periplasm] + Ornithine [cytosol] <-> L-Arginine [cytosol] + Ornithine [periplasm]. Arginine/ornithine antiporter (periplasm), encoded by ydgI.
- Agmatine [cytosol] + L-Arginine [periplasm] <-> Agmatine [periplasm] + L-Arginine [cytosol]. Arginine/agmatine antiport (periplasm), encoded by adiC.
- L-Arginine [cytosol] + H+ [periplasm] -> L-Arginine [periplasm] + H+ [cytosol]. L-arginine transport out via proton antiport (cytoplasm to periplasm), encoded by argO.
- L-Arginine [periplasm] + ATP [cytosol] + H2O [cytosol] -> ADP [cytosol] + L-Arginine [cytosol] + H+ [cytosol] + Phosphate [cytosol]. L-arginine transport via ABC system (periplasm) (EC 3.6.3.21), encoded by (argT and hisP and hisM and hisQ) or (artI and artJ and artM and artQ and artP).
- ATP [cytosol] + H2O [cytosol] + Ornithine [periplasm] -> ADP [cytosol] + H+ [cytosol] + Ornithine [cytosol] + Phosphate [cytosol]. Ornithine transport via ABC system (periplasm) (EC 3.6.3.21), encoded by hisQ and hisM and hisP and argT.
- H+ [periplasm] + L-Rhamnose [periplasm] -> H+ [cytosol] + L-Rhamnose [cytosol]. L-rhamnose transport via proton symport (periplasm), encoded by rhaT.
- H+ [periplasm] + Putrescine [periplasm] -> H+ [cytosol] + Putrescine [cytosol]. Putrescine transport in via proton symport, encoded by potE or puuP.
- Phosphoenolpyruvate [cytosol] + D-Sorbitol [periplasm] -> Pyruvate [cytosol] + D-Sorbitol 6-phosphate [cytosol]. D-sorbitol transport via PEP:Pyr PTS (periplasm), encoded by srlA and srlE and srlB and ptsI and ptsH.
- H+ [periplasm] + L-Serine [periplasm] <-> H+ [cytosol] + L-Serine [cytosol]. L-serine reversible transport via proton symport (periplasm), encoded by tdcC or sdaC.
- Sodium [periplasm] + L-Serine [periplasm] -> Sodium [cytosol] + L-Serine [cytosol]. L-serine via sodium symport (periplasm), encoded by sstT.
- Protein disulfide isomerase II (oxidized) [periplasm] + Fused thiol:disulfide interchange protein (reduced) [cytosol] -> Protein disulfide isomerase II (reduced) [periplasm] + Fused thiol:disulfide interchange protein (oxidized) [cytosol]. Thiol:disulfide reductase (DsbC), encoded by dsbC and dsbD.
- Fused thiol:disulfide interchange protein (reduced) [cytosol] + Periplasmic disulfide isomerase/thiol-disulphide oxidase (oxidized) [periplasm] -> Fused thiol:disulfide interchange protein (oxidized) [cytosol] + Periplasmic disulfide isomerase/thiol-disulphide oxidase (reduced) [periplasm]. Thiol:disulfide reductase (DsbG), encoded by dsbD and dsbG.
- H+ [periplasm] + Shikimate [periplasm] -> H+ [cytosol] + Shikimate [cytosol]. Shikimate transport in via proton symport (periplasm), encoded by shiA.
- H+ [periplasm] + Thymidine [periplasm] -> H+ [cytosol] + Thymidine [cytosol]. Thymidine transport in via proton symport (periplasm), encoded by nupG or nupC.
- H+ [periplasm] + Thymidine [periplasm] <-> H+ [cytosol] + Thymidine [cytosol]. Thymidine transport in via proton symport (periplasm), encoded by xapB.
- ATP [cytosol] + H2O [cytosol] + Thiamin [periplasm] -> ADP [cytosol] + H+ [cytosol] + Phosphate [cytosol] + Thiamin [cytosol]. Thiamine transport via ABC system (periplasm), encoded by thiP and thiB and thiQ.
- ATP [cytosol] + H2O [cytosol] + Spermidine [periplasm] -> ADP [cytosol] + H+ [cytosol] + Phosphate [cytosol] + Spermidine [cytosol]. Spermidine transport via ABC system (periplasm) (EC 3.6.3.31), encoded by (potA and potD and potB and potC) or (ydcT and ydcU and ydcV and ydcS).
- H+ [periplasm] + Thymine [cytosol] -> H+ [cytosol] + Thymine [periplasm]. Thymine transport out via proton antiport (periplasm), no gene assigned.
- Phosphoenolpyruvate [cytosol] + Sucrose [periplasm] -> Pyruvate [cytosol] + Sucrose 6-phosphate [cytosol]. Sucrose transport via PEP:Pyr  (periplasm), encoded by murP and ptsH and ptsI and crr.
- ATP [cytosol] + H2O [cytosol] + Sulfoacetate [periplasm] -> ADP [cytosol] + H+ [cytosol] + Phosphate [cytosol] + Sulfoacetate [cytosol]. Sulfoacetate transport via ABC system (periplasm), encoded by ssuB and ssuC and ssuA.
- ATP [cytosol] + H2O [cytosol] + Taurine [periplasm] -> ADP [cytosol] + H+ [cytosol] + Phosphate [cytosol] + Taurine [cytosol]. Taurine transport via ABC system (periplasm) (EC 3.6.3.36), encoded by tauA and tauC and tauB.
- Phosphoenolpyruvate [cytosol] + Trehalose [periplasm] -> Pyruvate [cytosol] + Alpha,alpha'-Trehalose 6-phosphate [cytosol]. Trehalose transport via PEP:Pyr PTS (periplasm) (EC 2.7.1.69), encoded by crr and ptsH and ptsI and treB.
- H+ [periplasm] + L-Tryptophan [periplasm] <-> H+ [cytosol] + L-Tryptophan [cytosol]. L-tryptophan reversible transport via proton symport (periplasm), encoded by mtr or tnaB or aroP.
- H+ [periplasm] + Uracil [periplasm] -> H+ [cytosol] + Uracil [cytosol]. Uracil transport in via proton symport (periplasm), encoded by uraA.
- H+ [periplasm] + Uracil [periplasm] <-> H+ [cytosol] + Uracil [cytosol]. Uracil transport in via proton symport (periplasm), encoded by rutG.
- Urea [periplasm] <-> Urea [cytosol]. Urea transport via facilitate diffusion (periplasm), encoded by glpF.
- H+ [periplasm] + L-Tyrosine [periplasm] <-> H+ [cytosol] + L-Tyrosine [cytosol]. L-tyrosine reversible transport via proton symport (periplasm), encoded by pheP or tyrP or aroP.
- H+ [periplasm] + Uridine [periplasm] -> H+ [cytosol] + Uridine [cytosol]. Uridine transport in via proton symport (periplasm), encoded by nupG or nupC.
- H+ [periplasm] + Uridine [periplasm] <-> H+ [cytosol] + Uridine [cytosol]. Uridine transport in via proton symport (periplasm), encoded by xapB.
- ATP [cytosol] + H2O [cytosol] + L-Valine [periplasm] -> ADP [cytosol] + H+ [cytosol] + Phosphate [cytosol] + L-Valine [cytosol]. L-valine transport via ABC system (periplasm), encoded by livH and livM and livF and livG and livJ.
- H+ [periplasm] + L-Valine [periplasm] <-> H+ [cytosol] + L-Valine [cytosol]. L-valine reversible transport via proton symport (periplasm), encoded by brnQ.
- H+ [periplasm] + Xanthine [periplasm] -> H+ [cytosol] + Xanthine [cytosol]. Xanthine transport in via proton symport (periplasm), encoded by xanP.
- Xanthine [periplasm] <-> Xanthine [cytosol]. Xanthine reversible transport (periplasm), no gene assigned.
- H+ [periplasm] + Xanthosine [periplasm] <-> H+ [cytosol] + Xanthosine [cytosol]. Xanthosine transport via proton symport (periplasm), encoded by xapB.
- H+ [periplasm] + L-Xylulose [periplasm] -> H+ [cytosol] + L-Xylulose [cytosol]. L-xylulose transport in via proton symport (periplasm), encoded by yiaM and yiaN and yiaO.
- ATP [cytosol] + H2O [cytosol] + D-Xylose [periplasm] -> ADP [cytosol] + H+ [cytosol] + Phosphate [cytosol] + D-Xylose [cytosol]. D-xylose transport via ABC system (periplasm), encoded by xylG and xylF and xylH.
- H+ [periplasm] + D-Xylose [periplasm] -> H+ [cytosol] + D-Xylose [cytosol]. D-xylose transport in via proton symport (periplasm), encoded by xylE.
- L-Arabinose [periplasm] + ATP [cytosol] + H2O [cytosol] -> ADP [cytosol] + L-Arabinose [cytosol] + H+ [cytosol] + Phosphate [cytosol]. L-arabinose transport via ABC system (periplasm) (EC 3.6.3.17), encoded by araF and araG and araH.
- L-Arabinose [periplasm] + H+ [periplasm] <-> L-Arabinose [cytosol] + H+ [cytosol]. L-arabinose transport via proton symport (periplasm), encoded by araE.
- L-Arabinose [cytosol] + H+ [periplasm] -> L-Arabinose [periplasm] + H+ [cytosol]. L-arabinose transport via proton antiport (periplasm), encoded by ydeA.
- 1,5-Diaminopentane [cytosol] + H+ [periplasm] + L-Lysine [periplasm] -> 1,5-Diaminopentane [periplasm] + H+ [cytosol] + L-Lysine [cytosol]. Lysine/Cadaverine antiporter (periplasm), encoded by cadB.
- H+ [periplasm] + L-Lysine [cytosol] -> H+ [cytosol] + L-Lysine [periplasm]. L-lysine transport out via proton antiport (cytoplasm to periplasm), encoded by argO.
- ATP [cytosol] + H2O [cytosol] + L-Lysine [periplasm] -> ADP [cytosol] + H+ [cytosol] + L-Lysine [cytosol] + Phosphate [cytosol]. L-lysine transport via ABC system (periplasm) (EC 3.6.3.21), encoded by argT and hisQ and hisM and hisP.
- H+ [periplasm] + L-Lysine [periplasm] -> H+ [cytosol] + L-Lysine [cytosol]. L-lysine transport in via proton symport (periplasm), encoded by lysP.
- ATP [cytosol] + D-Carnitine [periplasm] + H2O [cytosol] -> ADP [cytosol] + D-Carnitine [cytosol] + H+ [cytosol] + Phosphate [cytosol]. D-carnitine transport via ABC system (periplasm), encoded by proW and proV and proX.
- D-Carnitine [periplasm] + H+ [periplasm] <-> D-Carnitine [cytosol] + H+ [cytosol]. D-carnitine outward transport (H+ antiport), encoded by proP.
- D-Carnitine [cytosol] + L-Carnitine [periplasm] -> D-Carnitine [periplasm] + L-Carnitine [cytosol]. L-carnitine/D-carnitine antiporter (periplasm), encoded by caiT.
- ATP [cytosol] + L-Cysteine [cytosol] + H2O [cytosol] -> ADP [cytosol] + L-Cysteine [periplasm] + H+ [cytosol] + Phosphate [cytosol]. L-cysteine export via ABC system (cytoplasm to periplasm) (EC 3.6.3.21), encoded by cydD and cydC.
- ATP [cytosol] + L-Cysteine [periplasm] + H2O [cytosol] -> ADP [cytosol] + L-Cysteine [cytosol] + H+ [cytosol] + Phosphate [cytosol]. L-cysteine uptake via ABC system (periplasm) (EC 3.6.3.21), no gene assigned.
- L-Cysteine [cytosol] -> L-Cysteine [periplasm]. L-cysteine export via facilitated transport, encoded by eamB or eamA.
- Formate [periplasm] + H+ [periplasm] -> Formate [cytosol] + H+ [cytosol]. Formate transport via proton symport (uptake only, periplasm), encoded by focA or focB.
- Formate [cytosol] -> Formate [periplasm]. Formate transport via diffusion (cytoplasm to periplasm), encoded by focB or focA.
- ATP [cytosol] + Reduced glutathione [cytosol] + H2O [cytosol] -> ADP [cytosol] + Reduced glutathione [periplasm] + H+ [cytosol] + Phosphate [cytosol]. Glutathione export via ABC system (cytoplasm to periplasm), encoded by cydC and cydD.
- ATP [cytosol] + Reduced glutathione [periplasm] + H2O [cytosol] -> ADP [cytosol] + Reduced glutathione [cytosol] + H+ [cytosol] + Phosphate [cytosol]. Reduced glutathione via ABC system (periplasm), encoded by gsiC and gsiB and gsiA and gsiD.
- H+ [cytosol] + Indole [cytosol] -> H+ [periplasm] + Indole [periplasm]. Indole transport via proton symport, irreversible (periplasm), encoded by acrE and acrF.
- H+ [periplasm] + Indole [periplasm] <-> H+ [cytosol] + Indole [cytosol]. Indole transport via proton symport, reversible (periplasm), encoded by mtr.
- H+ [periplasm] + Lactose [cytosol] -> H+ [cytosol] + Lactose [periplasm]. Lactose transport via proton aniport (periplasm), encoded by setA or ydeA or setB.
- H+ [periplasm] + Lactose [periplasm] <-> H+ [cytosol] + Lactose [cytosol]. Lactose transport via proton symport (periplasm), encoded by lacY.
- H+ [periplasm] + Melibiose [periplasm] -> H+ [cytosol] + Melibiose [cytosol]. Melibiose transport in via symport (periplasm), encoded by melB.
- H+ [periplasm] + Melibiose [cytosol] -> H+ [cytosol] + Melibiose [periplasm]. Melibiose transport in via antiport (periplasm), encoded by ydeA.
- ATP [cytosol] + H2O [cytosol] + L-Threonine [periplasm] -> ADP [cytosol] + H+ [cytosol] + Phosphate [cytosol] + L-Threonine [cytosol]. L-threonine transport via ABC system (periplasm), encoded by livG and livJ and livM and livH and livF.
- H+ [periplasm] + L-Threonine [cytosol] -> H+ [cytosol] + L-Threonine [periplasm]. L-threonine efflux transport via proton antiport (periplasm), encoded by rhtC or rhtA.
- H+ [periplasm] + L-Threonine [periplasm] <-> H+ [cytosol] + L-Threonine [cytosol]. L-threonine reversible transport via proton symport (periplasm), encoded by tdcC.
- Sodium [periplasm] + L-Threonine [periplasm] -> Sodium [cytosol] + L-Threonine [cytosol]. L-threonine  via sodium symport (periplasm), encoded by sstT.